# Type XIII RTKs: Ephrin receptor family
Organism: Homo sapiens
Source: scConnect, family

Members (14):
1. EPHA1, EPHA10, EPHA2, EPHA3, EPHA4, EPHA5, EPHA6, EPHA7, EPHA8, EPHB1, EPHB2, EPHB3, EPHB4, EPHB6